P2TMN (cpd35713) in ModelSEED biochemistry

formula C12H11NO9PS2, charge -3, mass 410.33; SMILES O=C([S-])c1cc(C(=O)[S-])c[n+]([C@@H]2O[C@H](COP(=O)([O-])[O-])[C@@H](O)[C@H]2O)c1; InChIKey KAWCHOIDVYCQHC-ZYUZMQFOSA-K

Synonyms: 1-(5-O-phosphonato-beta-D-ribofuranosyl)pyridin-1-ium-3,5-dicarbothioate; pyridin-1-ium-3,5-bisthiocarboxylate mononucleotide; pyridinium-3,5-bisthiocarboxylate mononucleotide

MetaCyc CPD-20518; ChEBI 137372

Formed in:
- pyridin-1-ium-3-thioamide-5-thiocarboxylate mononucleotide Ni pincer complex <=> H+ + Ni2+ + P2TMN (rxn40863, EC 4.99.1.12)
- CPD-20517 <=> 2 H+ + Thyroglobulin-aminoacrylates + P2TMN (rxn45816)
- ATP + L-Cysteine-Desulfurases + PCTMN <=> PPi + AMP + 2 H+ + Thyroglobulin-aminoacrylates + P2TMN (rxn47946)
- [LarE protein]-S-[1-(5-O-phosphono-beta-D-ribofuranosyl)-5-(sulfanylcarbonyl)pyridinium-3-carbonyl]-L-cysteine <=> H+ + P2TMN + [LarE protein]-dehydroalanine (rxn53763)
- H+ + Ni(II)-pyridinium-3,5-bisthiocarboxylate mononucleotide <=> Ni2+ + P2TMN (rxn53764)
- ATP + PCTMN + [LarE protein]-L-cysteine <=> PPi + AMP + H+ + P2TMN + [LarE protein]-dehydroalanine (rxn53784)